5-(3-(4-(4-benzylpiperazin-1-yl)-N-(4-phenylthiazol-2-yl))propanamide
Homo sapiens, Comparative Toxicogenomics Database, MeSH C000607343

5-(3-(4-(4-benzylpiperazin-1-yl)-N-(4-phenylthiazol-2-yl))propanamide results in decreased expression of protein:
- ACTA2, COL1A1, MYD88 (PMID 35101388)

5-(3-(4-(4-benzylpiperazin-1-yl)-N-(4-phenylthiazol-2-yl))propanamide results in increased expression of protein:
- BAMBI (PMID 35101388)

Interactions in context:
- 5-(3-(4-(4-benzylpiperazin-1-yl)-N-(4-phenylthiazol-2-yl))propanamide inhibits the reaction [TGFB1 protein results in increased expression of ACTA2 protein] (PMID 35101388)
- 5-(3-(4-(4-benzylpiperazin-1-yl)-N-(4-phenylthiazol-2-yl))propanamide inhibits the reaction [TGFB1 protein results in decreased expression of BAMBI protein] (PMID 35101388)
- 5-(3-(4-(4-benzylpiperazin-1-yl)-N-(4-phenylthiazol-2-yl))propanamide inhibits the reaction [TGFB1 protein results in increased expression of COL1A1 protein] (PMID 35101388)
- 5-(3-(4-(4-benzylpiperazin-1-yl)-N-(4-phenylthiazol-2-yl))propanamide inhibits the reaction [tributyltin results in increased secretion of IL1B protein] (PMID 39914831)
- 5-(3-(4-(4-benzylpiperazin-1-yl)-N-(4-phenylthiazol-2-yl))propanamide inhibits the reaction [Pentachlorophenol results in increased expression of and results in increased secretion of IL6 protein] (PMID 39914831)
- 5-(3-(4-(4-benzylpiperazin-1-yl)-N-(4-phenylthiazol-2-yl))propanamide inhibits the reaction [tributyltin results in increased expression of IL6 protein] (PMID 39914831)
